# TNF receptor-associated factor 6 (TRAF6, UniProt Q9Y4K3)

Organism: Homo sapiens
EC: 2.3.2.27

## Function
E3 ubiquitin ligase that, together with UBE2N and UBE2V1, mediates the synthesis of 'Lys-63'-linked-polyubiquitin chains conjugated to proteins, such as IKBKG, IRAK1, AKT1 and AKT2. Also mediates ubiquitination of free/unanchored polyubiquitin chain that leads to MAP3K7 activation. Leads to the activation of NF-kappa-B and JUN. May be essential for the formation of functional osteoclasts. Seems to also play a role in dendritic cells (DCs) maturation and/or activation. Represses c-Myb-mediated transactivation, in B-lymphocytes. Adapter protein that seems to play a role in signal transduction initiated via TNF receptor, IL-1 receptor and IL-17 receptor. Regulates osteoclast differentiation by mediating the activation of adapter protein complex 1 (AP-1) and NF-kappa-B, in response to RANK-L stimulation. Together with MAP3K8, mediates CD40 signals that activate ERK in B-cells and macrophages, and thus may play a role in the regulation of immunoglobulin production.

## Regulation
Interleukin-1 receptor-associated kinase 1 activates (+) TNF receptor-associated factor 6
TNF receptor-associated factor 6 activates (+) TRIKA2 protein kinase complex (TAK1, TAB1, TAB2)
TLR2 MYD88 IRAK Complex activates (+) TNF receptor-associated factor 6
TNF receptor-associated factor 6 activates (+) Evolutionarily conserved signaling intermediate in Toll pathway
Interferon-induced, double-stranded RNA-activated protein kinase activates (+) TNF receptor-associated factor 6
TLR4, MD-2, TIRAP, TOLLIP, PKR, MYD88, IRAK complex activates (+) TNF receptor-associated factor 6
TNF receptor-associated factor 6 activates (+) Mitogen-activated protein kinase kinase kinase 7
TNF receptor-associated factor 6 activates (+) TGF-beta-activated kinase 1 and MAP3K7-binding protein 2
TNF receptor-associated factor 6 activates (+) TGF-beta activated kinase 1/MAP3K7 binding protein 1
TLR9, MYD88, IRAK activates (+) TNF receptor-associated factor 6
TLR3, MYD88, IRAK activates (+) TNF receptor-associated factor 6
TLR7, MYD88, IRAK activates (+) TNF receptor-associated factor 6
MYD88,IRAK (myddosome) activates (+) TNF receptor-associated factor 6
TNF receptor-associated factor 6 activates (+) Evolutionarily conserved signaling intermediate in Toll pathway, mitochondrial
TNF receptor-associated factor 6 activates (+) [Mitogen-activated protein kinase kinase kinase 7:TAB Complex]
CD40 ligand activates (+) [Tumor necrosis factor receptor superfamily member 5:TNF receptor-associated factor 3:TNF receptor-associated factor 6]
[Tumor necrosis factor receptor superfamily member 5:TNF receptor-associated factor 3:TNF receptor-associated factor 6] activates (+) [Mitogen-activated protein kinase kinase kinase 14:Mitogen-activated protein kinase kinase kinase 1]
[Myeloid differentiation primary response protein MyD88:Toll/interleukin-1 receptor domain-containing adapter protein:TNF receptor-associated factor 6] activates (+) LPS Receptor Complex
Tumor necrosis factor activates (+) [Tumor necrosis factor receptor superfamily, member 1A:Tumor necrosis factor receptor superfamily member 1B:FAS-associated death domain protein:Tumor necrosis factor receptor type 1-associated DEATH domain protein:Receptor-interacting serine/threonine-protein kinase 1:TNF receptor-associated factor 6]